caffeine biosynthesis II (via paraxanthine) (MetaCyc pathway; reactions matched in BKMS-react)

- 7-methylxanthosine synthase (EC 2.1.1.158): S-adenosyl-L-methionine + xanthosine = S-adenosyl-L-homocysteine + 7-methylxanthosine
   note: natural substrates
   ids: KEGG R07917; MetaCyc RXN-7596; SABIO-RK 15254; BRENDA BR48812
- theobromine synthase (EC 2.1.1.159); caffeine synthase (EC 2.1.1.160): S-adenosyl-L-methionine + 1,7-dimethylxanthine = S-adenosyl-L-homocysteine + 1,3,7-trimethylxanthine
   note: natural substrates
   ids: KEGG R07921; MetaCyc RXN-7601; SABIO-RK 14236; BRENDA BR48815
- no enzyme assigned: S-Adenosyl-L-methionine + 7-Methylxanthine <=> S-Adenosyl-L-homocysteine + 1,7-Dimethylxanthine
   note: enzyme not yet characterized; natural substrates
   ids: KEGG R07922; MetaCyc RXN-7600
- N-methyl nucleosidase (EC 3.2.2.25): 7-methylxanthosine + H2O = 7-methylxanthine + D-ribose
   note: natural substrates
   ids: KEGG R07918; MetaCyc RXN-7597; BRENDA BR48807
Gene names in square brackets are Swiss-Prot proteins with that EC number.